MNXR169944: reaction in the MetaNetX namespace

Reaction: UDP + H(+) + 16beta,17beta-estriol 3-O-(beta-D-glucuronate) = UDP-alpha-D-glucuronate + 16beta,17beta-estriol
Mass and charge balanced.
Compounds:
- UDP (MNXM1102128; chebi:58223), C9H11N2O12P2, charge -3, SMILES O=C1C=CN([C@@H]2O[C@H](COP(=O)([O-])OP(=O)([O-])[O-])[C@@H](O)[C@H]2O)C(=O)N1
- H(+) (MNXM1; mnx:PROTON), H, charge 1, SMILES [H+]
- 16beta,17beta-estriol 3-O-(beta-D-glucuronate) (MNXM745092; chebi:136885), C24H31O9, charge -1, SMILES C[C@]12CC[C@@H]3C4=CC=C(O[C@@H]5O[C@H](C(=O)[O-])[C@@H](O)[C@H](O)[C@H]5O)C=C4CC[C@H]3[C@@H]1C[C@H](O)[C@@H]2O
- UDP-alpha-D-glucuronate (MNXM1104890; chebi:58052), C15H19N2O18P2, charge -3, SMILES O=C1C=CN([C@@H]2O[C@H](COP(=O)([O-])OP(=O)([O-])O[C@H]3O[C@H](C(=O)[O-])[C@@H](O)[C@H](O)[C@H]3O)[C@@H](O)[C@H]2O)C(=O)N1
- 16beta,17beta-estriol (MNXM163130; chebi:87620), C18H24O3, charge 0, SMILES C[C@]12CC[C@@H]3C4=CC=C(O)C=C4CC[C@H]3[C@@H]1C[C@H](O)[C@@H]2O

The same reaction in each source database:
- Rhea 52876: 16beta,17beta-estriol + UDP-alpha-D-glucuronate = 16beta,17beta-estriol 3-O-(beta-D-glucuronate) + UDP + H(+)
